EC 1.1.3.6: cholesterol oxidase (BRENDA) (part 2 of 11)
Reaction: cholesterol + O2 = cholest-5-en-3-one + H2O2

Reaction and mechanism:
- cholesterol + O2 = cholest-5-en-3-one + H2O2 (bifunctional enzyme, catalyzes both the oxidation of DELTA5-ene-3beta hydroxysteroids with a trans A-B ring junction to the corresponding DELTA5-3-ketosteroid with the reduction of oxygen to hydrogen peroxide, and the isomerization to the DELTA4-3-ketosteroid); Nocardia erythropolis, Nocardia rhodochrous, Pimelobacter simplex, Brevibacterium sterolicum, Streptomyces violascens, Streptomyces lavendulae, Corynebacterium cholesterolicum, Schizophyllum commune, Nocardia sp., Pseudomonas sp., Rhodococcus equi, Mycobacterium sp., Streptomyces sp., Streptomyces hygroscopicus, Rhodococcus erythropolis, Rhodococcus sp., Streptomyces lividans, Streptomyces griseocarneus [Smith 1977, Cheetham 1982, Arima 1969, Smith 1974, Buckland 1974, Uwajima 1974, Tomioka 1976, Petrova 1979, Shirokane 1977, Smith 1975, Fukuda 1973, Abe 1983, Yoshimoto 1987, Uwajima 1978, Fukuyama 1979, Liu 1988, Lee 1989, Cheillan 1989, Bru 1989, Johnson 1991, Uwajima 1973, Brooks 1975, Smith 1976, Stadman 1953, Li 1993]
- cholesterol + O2 = cholest-5-en-3-one + H2O2 (bifunctional enzyme, catalyzes both the oxidation of DELTA5-ene-3beta hydroxysteroids with a trans A-B ring junction to the corresponding DELTA5-3-ketosteroid with the reduction of oxygen to hydrogen peroxide, and the isomerization to the DELTA4-3-ketosteroid); further papers [Croteau 1996, Nishiya 1997, Gadda 1997, Sojo 1997, Kimberley Yue 1999, Pollegioni 1999a, Pollegioni 1999b, MacLachlan 2000, Motteront 2001, Kerenyi 1975]
- cholesterol + O2 = cholest-5-en-3-one + H2O2 (isomerization is not the rate limiting step); Streptomyces hygroscopicus, Brevibacterium sterolicum [Gadda 1997]

Natural substrates and products:
- cholesterol oxidase is a bifunctional FAD-containing oxidoreductase which catalyzes the oxidation and isomerization of cholesterol into 4-cholesten-3-one; Streptomyces sp. NCIM 5500 [Pathak 2015]
- cholesterol oxidase is a bifunctional enzyme that catalyzes the oxidation and isomerization of cholesterol to cholest-4-en-3-one while dioxygen is finally reduced to H2O2 as by-product. The enzymatic overall cholesterol oxidation comprises three steps. In the first one the 3beta-OH group of cholesterol is oxidized to the corresponding ketone with the concomitant reduction of the FAD cofactor. In a second step an isomerization of the double bond from the DELTA5-6 position to the DELTA4-5 position takes place. The FAD is recycled in a redox reaction with dioxygen, yielding hydrogen peroxide; Chryseobacterium gleum, Chryseobacterium gleum DSM 16776 [Reiss 2014]
- cholesterol oxidase is a bifunctional flavoenzyme that catalyzes the oxidation and isomerization of cholesterol to cholest-4-en-3-one; Streptomyces sp. SA-COO [Golden 2014]
- cholesterol oxidase is involved in pimaricin biosynthesis; Streptomyces natalensis [Mendes 2007]
- intact ChoD is important for the growth of Mycobacterium tuberculosis in peritoneal macrophages and lungs of mice. Cholesterol oxidase is required for virulence of Mycobacterium tuberculosis; Mycobacterium tuberculosis [Brzostek 2007]
- no activity with dehydroepiandrosterone; Pseudomonas sp., Pseudomonas sp. COX629 [Doukyu 2009]
- no activity with ergosterol; Schizophyllum commune, Brevibacterium sterolicum [Doukyu 2009]
- no activity with ergosterol, pregnenolone, dehydroepiandrosterone, and epiandosterone; uncultured Gammaproteobacteria bacterium, uncultured Gammaproteobacteria bacterium Y-134 [Doukyu 2009]
- the oxidation of the allylic alcohols by cholesterol oxidase from Rhodococcus erythropolis is stereo- and enantioselective. The enzyme oxidizes (S)-alcohol at a higher rate than (R)-alcohol; Rhodococcus erythropolis [Doukyu 2009]
- 3beta-chlorocholest-5-ene + O2 -> ? + H2O2 (low activity); Mycolicibacterium neoaurum [Yao 2013]
- androst-4-ene-3,17-dione + O2 -> ? + H2O2; Mycolicibacterium neoaurum [Yao 2013]
- beta-cholestanol + O2 -> ? (101% activity compared to cholesterol); Streptomyces violascens [Doukyu 2009]
- beta-cholestanol + O2 -> ? (13% activity compared to cholesterol); Brevibacterium sterolicum [Doukyu 2009]
- beta-cholestanol + O2 -> ? (69% activity compared to cholesterol); Burkholderia cepacia [Doukyu 2009]
- beta-cholestanol + O2 -> ? (75% activity compared to cholesterol); Streptomyces sp. [Doukyu 2009]
- beta-cholestanol + O2 -> ? (78% activity compared to cholesterol); Pseudomonas sp., Pseudomonas sp. COX629 [Doukyu 2009]
- beta-cholestanol + O2 -> ? (79% activity compared to cholesterol); uncultured Gammaproteobacteria bacterium, uncultured Gammaproteobacteria bacterium Y-134 [Doukyu 2009]
- beta-cholestanol + O2 -> ? (95% activity compared to cholesterol); Chromobacterium sp. [Doukyu 2009]
- beta-cholestanol + O2 -> ? (96% activity compared to cholesterol); Streptoverticillium cholesterolieum [Doukyu 2009]
- beta-sitosterol + O2 -> ? + H2O2; Mycolicibacterium neoaurum [Yao 2013]
- beta-sitosterol + O2 -> stigmast-5-en-3-one + H2O2 (20% activity compared to cholesterol); Brevibacterium sterolicum [Doukyu 2009]
- beta-sitosterol + O2 -> stigmast-5-en-3-one + H2O2 (29% activity compared to cholesterol); uncultured Gammaproteobacteria bacterium, uncultured Gammaproteobacteria bacterium Y-134 [Doukyu 2009]
- beta-sitosterol + O2 -> stigmast-5-en-3-one + H2O2 (39% activity compared to cholesterol); Streptoverticillium cholesterolieum [Doukyu 2009]
- beta-sitosterol + O2 -> stigmast-5-en-3-one + H2O2 (50% activity compared to cholesterol); Corynebacterium cholesterolicum [Doukyu 2009]
- beta-sitosterol + O2 -> stigmast-5-en-3-one + H2O2 (64% activity compared to cholesterol); Streptomyces violascens [Doukyu 2009]
- beta-sitosterol + O2 -> stigmast-5-en-3-one + H2O2 (72% activity compared to cholesterol); Streptomyces sp. [Doukyu 2009]
- beta-sitosterol + O2 -> stigmast-5-en-3-one + H2O2 (80% activity compared to cholesterol); Chromobacterium sp. [Doukyu 2009]
- beta-sitosterol + O2 -> stigmast-5-en-3-one + H2O2 (84% activity compared to cholesterol); Burkholderia cepacia, Burkholderia cepacia ST-200 [Doukyu 2009]
- beta-stigmasterol + O2 -> stigmasta-5,22-dien-3-one + H2O2 (10% activity compared to cholesterol); Brevibacterium sterolicum [Doukyu 2009]
- beta-stigmasterol + O2 -> stigmasta-5,22-dien-3-one + H2O2 (12% activity compared to cholesterol); Corynebacterium cholesterolicum [Doukyu 2009]
- beta-stigmasterol + O2 -> stigmasta-5,22-dien-3-one + H2O2 (17% activity compared to cholesterol); Streptoverticillium cholesterolieum [Doukyu 2009]
- beta-stigmasterol + O2 -> stigmasta-5,22-dien-3-one + H2O2 (32% activity compared to cholesterol); uncultured Gammaproteobacteria bacterium, uncultured Gammaproteobacteria bacterium Y-134 [Doukyu 2009]
- beta-stigmasterol + O2 -> stigmasta-5,22-dien-3-one + H2O2 (36% activity compared to cholesterol); Chromobacterium sp. [Doukyu 2009]
- beta-stigmasterol + O2 -> stigmasta-5,22-dien-3-one + H2O2 (37% activity compared to cholesterol); Streptomyces sp. [Doukyu 2009]
- beta-stigmasterol + O2 -> stigmasta-5,22-dien-3-one + H2O2 (40% activity compared to cholesterol); Pseudomonas sp., Pseudomonas sp. COX629 [Doukyu 2009]
- beta-stigmasterol + O2 -> stigmasta-5,22-dien-3-one + H2O2 (47% activity compared to cholesterol); Pimelobacter simplex [Doukyu 2009]
- beta-stigmasterol + O2 -> stigmasta-5,22-dien-3-one + H2O2 (50% activity compared to cholesterol); Streptomyces violascens [Doukyu 2009]
- beta-stigmasterol + O2 -> stigmasta-5,22-dien-3-one + H2O2 (59% activity compared to cholesterol); Burkholderia cepacia [Doukyu 2009]
- cholest-4-en-3-one + O2 -> ? + H2O2; Mycolicibacterium neoaurum [Yao 2013]
- cholesterol + O2 -> 6beta-hydroxycholest-4-en-3-one + H2O2; Pseudomonas aeruginosa, Pseudomonas aeruginosa PA157 [Doukyu 2015]
- cholesterol + O2 -> cholest-4-en-3-one + H2O2; Pseudomonas aeruginosa, Arthrobacter sp., Streptomyces fradiae, Nocardia rhodochrous, Burkholderia pseudomallei, Rhodococcus equi, Streptomyces avermitilis, Streptomyces griseus, Streptomyces natalensis, Streptomyces sp., Corynebacterium urealyticum, Nocardia farcinica, Mycobacterium leprae, Mycobacterium tuberculosis, Streptomyces coelicolor, Rhodococcus erythropolis, Burkholderia thailandensis, Paraburkholderia xenovorans, Rhodococcus equi 103S, Nocardia farcinica IFM 10152, Corynebacterium urealyticum DSM 7109, Mycobacterium tuberculosis H37Rv, Arthrobacter sp. IM79, Brevibacterium sp., Brevibacterium sp. M201008, Streptomyces parvus, Streptomyces parvus 13647 J, Bordetella sp., Bordetella sp. B4, Streptomyces sp. R-6, Bacillus subtilis, Rhodococcus sp., Rhodococcus sp. COP 2, Mycolicibacterium neoaurum, Mycolicibacterium neoaurum JC-12, Rhodococcus sp. PKPD-CL [Doukyu 2009, Xin 2011, Praveen 2011, Lin 2010, Niwas 2013, Kumari 2016, Liu 2014, Kaur 2015, Niwas 2014, Shao 2015, Klink 2013, Kasabe 2015]
- cholesterol + O2 -> cholest-4-en-3-one + H2O2 (100% activity); Pseudomonas sp., Pimelobacter simplex, Nocardia sp., Schizophyllum commune, Streptomyces violascens, Corynebacterium cholesterolicum, uncultured Gammaproteobacteria bacterium, Streptomyces sp., Burkholderia cepacia, Chromobacterium sp., Streptoverticillium cholesterolieum, Brevibacterium sterolicum, Burkholderia cepacia ST-200, Pseudomonas sp. COX629, uncultured Gammaproteobacteria bacterium Y-134 [Doukyu 2009]
- cholesterol + O2 -> cholest-4-en-3-one + H2O2 (cholesterol oxidase is required for the biosynthesis of the antifungal polyene pimaricin); Streptomyces natalensis [Nesbitt 2007]
- cholesterol + O2 -> cholest-4-en-3-one + H2O2 (cholesterol oxidase is required for the biosynthesis of the antifungal polyene pimaricin, apparently acting as an antifungal sensor); Streptomyces sp. [Aparicio 2008]
- cholesterol + O2 -> cholest-4-en-3-one + H2O2 (via cholest-5-en-3-one); Streptomyces sp. SA-COO, Streptomyces sp. NCIM 5500 [Golden 2014, Pathak 2015]
- cholesterol + O2 -> cholest-5-en-3-one + H2O2; Pimelobacter simplex, Nocardia erythropolis, Nocardia rhodochrous, Brevibacterium sterolicum, Streptomyces violascens, Streptomyces lavendulae, Corynebacterium cholesterolicum, Schizophyllum commune, Nocardia sp., Pseudomonas sp., Rhodococcus equi, Mycobacterium sp., Streptomyces sp., Streptomyces hygroscopicus, Rhodococcus erythropolis, Comamonas testosteroni, Rhodococcus sp., Streptomyces lividans, Streptomyces griseocarneus, Rhodococcus sp. GK1, Burkholderia cepacia, Burkholderia cepacia ST-200, Streptomyces sp. A19249, Pseudomonas sp. ST-200, Mycolicibacterium neoaurum, Streptomyces sp. SA-COO [Arima 1969, Smith 1974, Buckland 1974, Uwajima 1974, Tomioka 1976, Petrova 1979, Shirokane 1977, Smith 1975, Fukuda 1973, Abe 1983, Yoshimoto 1987, Uwajima 1978, Fukuyama 1979, Liu 1988, Lee 1989, Cheillan 1989, Bru 1989, Johnson 1991, Uwajima 1973, Brooks 1975, Stadman 1953, Li 1993, Croteau 1996, Nishiya 1997, Gadda 1997]
- cholesterol + O2 -> cholest-5-en-3-one + H2O2; further papers [Sojo 1997, Kimberley Yue 1999, Pollegioni 1999a, Pollegioni 1999b, MacLachlan 2000, Motteront 2001, Doukyu 2001, Ghoshroy 1997, Doukyu 1998, Kerenyi 1975, Kojima 2013, Yao 2013, Fazaeli 2018, Parra 2007b]
- cholesterol + O2 -> cholest-5-en-3-one + H2O2 (first step in cholesterol degradation); Nocardia rhodochrous, Nocardia erythropolis, Streptomyces violascens, Brevibacterium sterolicum [Cheetham 1982, Smith 1976]
- cholesterol + O2 <=> cholest-5-en-3-one + H2O2; Nocardia erythropolis [Smith 1977]
- dehydroandrosterone + O2 -> ? + H2O2; Mycolicibacterium neoaurum [Yao 2013]
- dehydroepiandrosterone + O2 -> androst-5-en-3,17-dione + H2O2 (16% activity compared to cholesterol); Burkholderia cepacia, Burkholderia cepacia ST-200 [Doukyu 2009]
- dehydroepiandrosterone + O2 -> androst-5-en-3,17-dione + H2O2 (24% activity compared to cholesterol); Streptomyces sp. [Doukyu 2009]
- dehydroepiandrosterone + O2 -> androst-5-en-3,17-dione + H2O2 (27% activity compared to cholesterol); Chromobacterium sp. [Doukyu 2009]
- dehydroepiandrosterone + O2 -> androst-5-en-3,17-dione + H2O2 (28% activity compared to cholesterol); Schizophyllum commune [Doukyu 2009]
- dehydroepiandrosterone + O2 -> androst-5-en-3,17-dione + H2O2 (37% activity compared to cholesterol); Streptomyces violascens [Doukyu 2009]
- dehydroepiandrosterone + O2 -> androst-5-en-3,17-dione + H2O2 (41% activity compared to cholesterol); Brevibacterium sterolicum [Doukyu 2009]
- dehydroepiandrosterone + O2 -> androst-5-en-3,17-dione + H2O2 (48% activity compared to cholesterol); Streptoverticillium cholesterolieum [Doukyu 2009]
- dehydroepiandrosterone + O2 -> androst-5-en-3,17-dione + H2O2 (5% activity compared to cholesterol); Corynebacterium cholesterolicum [Doukyu 2009]
- diosgenin + O2 -> ? + H2O2; Mycolicibacterium neoaurum [Yao 2013]
- epiandrosterone + O2 -> ? (1% activity compared to cholesterol); Nocardia sp. [Doukyu 2009]
- epiandrosterone + O2 -> ? (10% activity compared to cholesterol); Burkholderia cepacia [Doukyu 2009]
- epiandrosterone + O2 -> ? (15% activity compared to cholesterol); Chromobacterium sp. [Doukyu 2009]
- ergosterol + O2 -> dehydroergosterol + H2O2 (12% activity compared to cholesterol); Streptomyces sp., Chromobacterium sp. [Doukyu 2009]
- ergosterol + O2 -> dehydroergosterol + H2O2 (14% activity compared to cholesterol); Streptomyces violascens [Doukyu 2009]
- ergosterol + O2 -> dehydroergosterol + H2O2 (17% activity compared to cholesterol); Pimelobacter simplex [Doukyu 2009]
- ergosterol + O2 -> dehydroergosterol + H2O2 (20% activity compared to cholesterol); Burkholderia cepacia, Burkholderia cepacia ST-200 [Doukyu 2009]
- ergosterol + O2 -> dehydroergosterol + H2O2 (4% activity compared to cholesterol); Corynebacterium cholesterolicum [Doukyu 2009]
- ergosterol + O2 -> dehydroergosterol + H2O2 (5% activity compared to cholesterol); Streptoverticillium cholesterolieum [Doukyu 2009]
- ergosterol + O2 -> dehydroergosterol + H2O2 (51% activity compared to cholesterol); Pseudomonas sp., Pseudomonas sp. COX629 [Doukyu 2009]
- pregnenolone + O2 -> 5-pregnen-3,20-dione + H2O2 (20% activity compared to cholesterol); Schizophyllum commune [Doukyu 2009]
- pregnenolone + O2 -> 5-pregnen-3,20-dione + H2O2 (22% activity compared to cholesterol); Brevibacterium sterolicum [Doukyu 2009]
- pregnenolone + O2 -> 5-pregnen-3,20-dione + H2O2 (32% activity compared to cholesterol); Burkholderia cepacia, Burkholderia cepacia ST-200 [Doukyu 2009]
- pregnenolone + O2 -> 5-pregnen-3,20-dione + H2O2 (37% activity compared to cholesterol); Streptoverticillium cholesterolieum [Doukyu 2009]
- pregnenolone + O2 -> 5-pregnen-3,20-dione + H2O2 (38% activity compared to cholesterol); Corynebacterium cholesterolicum [Doukyu 2009]
- pregnenolone + O2 -> 5-pregnen-3,20-dione + H2O2 (42% activity compared to cholesterol); Streptomyces violascens [Doukyu 2009]
- pregnenolone + O2 -> 5-pregnen-3,20-dione + H2O2 (6% activity compared to cholesterol); Nocardia sp. [Doukyu 2009]
- pregnenolone + O2 -> 5-pregnen-3,20-dione + H2O2 (95% activity compared to cholesterol); Chromobacterium sp. [Doukyu 2009]
- pregnenolone + O2 -> 5-pregnen-3,20-dione + H2O2 (99% activity compared to cholesterol); Streptomyces sp. [Doukyu 2009]
- pregnenolone + O2 -> ? + H2O2; Mycolicibacterium neoaurum [Yao 2013]

Substrates and products:
- less than 3% of the activity with cholesterol: ergosterol and epiandrosterone. No activity: dehydroepiandrosterone, pregnenolone; gamma proteobacterium Y-134 [Isobe 2003b]
- no activity with cholest-5-en-3alpha-ol; Streptomyces parvus, Streptomyces parvus 13647 J [Praveen 2011]
- no activity with cholic acid, progesterone and 4-androsten-3,17-dione; Rhodococcus sp., Rhodococcus sp. PTCC 1633 [Ghasemian 2009]
- no activity with epicholesterol; Chromobacterium sp. DS-1 [Doukyu 2008]
- no activity with: ergosterol, dehydroepiandrosterone, epiandrosterone, pregnenolone; gamma proteobacterium Y-134 [Isobe 2003a]
- optimization of assay conditions, concerning buffer type and molarity, temperature, pH, deergent addition, ionogenic state etc.; Bacillus subtilis [Kumari 2016]
- the bifunctional FAD-dependent enzyme catalyzes the oxidation and isomerization of sterols to sterones, typically cholesterol (5-cholesten-3-beta-ol) to 4-cholesten-3-one (cholestenone) and H2O2. The enzyme shows higher activity towards the 3beta-hydroxy steroids with long alkyl chains at C17; Mycolicibacterium neoaurum, Mycolicibacterium neoaurum JC-12 [Shao 2015]
- the enzyme also acts as a DELTA5-ketosteroid isomerase, EC 5.3.3.1, converting a 3-oxo-DELTA5-steroid to a 3-oxo-DELTA4-steroid; Chryseobacterium gleum, Chryseobacterium gleum DSM 16776 [Reiss 2014]
- the enzyme catalyzes the oxidation and isomerization of steroids containing a 3-hydroxyl group, with the cholestane group conferring binding specificity in the active site. The enzyme is also able to oxidize small-molecule alcohols such as 2-propanol and methanol, with a preference for those containing aromatic ring, but with lower activity. Substrate oxidation results in reduction of the cofactor during the reductive half reaction. An oxidative half reaction occurs with re-oxidation of the flavin cofactor by molecular oxygen to form hydrogen peroxide. Structure-function relationship and analysis overview; Streptomyces sp. SA-COO [Golden 2014]
- the enzyme catalyzes the oxidation of steroid substrates which have a hydroxyl group at the 3beta-position of the steroid ring system; Streptomyces sp. [Niwas 2014]
- the enzyme does not use glycerol as substrate; Rhodococcus sp., Rhodococcus sp. CECT 3014 [Fernandez de Las Heras 2011]
- the enzyme oxidizes 3beta-hydroxysteroids such as cholesterol, beta-cholestanol, and beta-sitosterol at high rates. No activity with 5alpha-androstan-3beta-ol-17-one, and 3beta-hydroxyandrost-5-en-17-one; Pseudomonas aeruginosa, Pseudomonas aeruginosa PA157 [Doukyu 2015]
- the enzyme shows substrate specificity for 3beta-hydroxysteroids. No activity with cholic acid and cholesteryl linoleate; Rhodococcus sp., Rhodococcus sp. PKPD-CL [Kasabe 2015]
- the wild-type enzyme also shows cholesterol dehydrogenase activity with 0.001 U/mg; Streptomyces sp. [Kojima 2013]
- 1,4-androstadiene-3,17-dione + H2O -> ? (11% of the activity with cholesterol, enzyme CO1); Bacillus sp. (in: Bacteria) [Rhee 2002]
- 1-propanol + O2 -> propanal + H2O2; Streptomyces hygroscopicus [Pollegioni 1999b]
- 17beta-hydroxymethyl-5-androsten-3beta-ol + O2 -> 17beta-hydroxymethyl-5-androsten-3-one + H2O2; Nocardia erythropolis [Smith 1975]
- 20,22-dihydroxycholesterol + O2 -> 20,22-dihydroxycholest-5-en-3-one + H2O2; Nocardia erythropolis [Brooks 1975]
- 20,25-diazacholesterol + O2 -> 20,25-diazacholest-4-en-3-one + H2O2; Nocardia erythropolis [Smith 1975]
- 20-hydroxycholesterol + O2 -> 20-hydroxycholest-5-en-3-one + H2O2; Nocardia erythropolis [Brooks 1975]
- 22-hydroxycholesterol + O2 -> 22-hydroxycholest-5-en-3-one + H2O2; Nocardia erythropolis [Brooks 1975]
- 23,24-dinor-5-cholen-3beta,22-diol + O2 -> 23,24-dinor-5-cholen-22-ol-3-one + H2O2; Nocardia erythropolis [Smith 1975]
- 23,24-dinor-5-cholene-3beta,22-diol + O2 <=> 23,24-dinor-5-cholen-22-ol-3-one + H2O2; Nocardia erythropolis [Smith 1975]
- 24-hydroxycholesterol + O2 -> 24-hydroxycholest-5-en-3-one + H2O2; Nocardia erythropolis [Brooks 1975]
- 24-oxocholesterol + O2 -> 24-oxocholest-5-en-3-one + H2O2; Nocardia erythropolis [Brooks 1975]
- 25-hydroxy-27-norcholesterol + O2 -> ?; Nocardia erythropolis [Smith 1975]
- 25-hydroxycholesterol + O2 -> 25-hydroxycholest-5-en-3-one + H2O2; Nocardia erythropolis [Brooks 1975]
- 26-hydroxycholesterol + O2 -> 26-hydroxycholest-5-en-3-one + H2O2; Nocardia erythropolis [Smith 1975, Brooks 1975]
- 3-betacholestanol + O2 -> ? + H2O2; Pseudomonas aeruginosa, Pseudomonas aeruginosa PA157 [Doukyu 2015]
- 3beta-chlorocholest-5-ene + O2 -> ? + H2O2; Mycolicibacterium neoaurum [Yao 2013]
- 3beta-hydroxyandrost-5-en-17-one + O2 -> androst-5-en-3,17-dione + H2O2 (30% of the activity with cholesterol); Streptomyces parvus, Streptomyces parvus 13647 J [Praveen 2011]
- 3beta-hydroxypregn-5-en-20-one + O2 -> pregn-5-en-3,20-dione + H2O2 (42% of the activity with cholesterol); Streptomyces parvus, Streptomyces parvus 13647 J [Praveen 2011]
- 4,4-dimethylcholesterol + O2 -> 4,4-dimethylcholest-5-en-3-one; Nocardia erythropolis [Smith 1975]
- 4alpha-methylcholesterol + O2 -> 4alpha-methylcholest-5-en-3-one + H2O2; Nocardia erythropolis [Smith 1975]
- 4beta-methylcholesterol + O2 -> 4beta-methylcholest-5-en-3-one + H2O2; Nocardia erythropolis [Smith 1975]
- 5,7-cholestadien-3beta-ol + O2 -> 5,7-cholestadien-3-one + H2O2; Nocardia erythropolis [Smith 1975]
- 5-androstene-3beta,17beta-diol + O2 -> 5-androsten-17beta-ol-3-one + H2O2; Nocardia erythropolis [Smith 1975]
- 5-cholene-3beta,24-diol + O2 -> 5-cholen-24-ol-3-one + H2O2; Nocardia erythropolis [Smith 1975]
- 5-pregnen-3,20-dione + O2 <=> pregnenolone + H2O2; Nocardia erythropolis [Smith 1977]
- 5-pregnen-3beta,20beta-diol + O2 -> 5-pregnen-20beta-ol-3-one + H2O2; Nocardia erythropolis [Smith 1975]
- 5alpha-androstan-3-ol-17-one + O2 -> 5alpha-androstan-3,17-dione + H2O2 (15% of the activity with cholesterol); Streptomyces parvus [Praveen 2011]
- 5alpha-cholest-8(14)-en-3beta-ol + O2 -> 5alpha-cholest-8(14)-en-3-one + H2O2; Nocardia erythropolis [Smith 1975]
- 5alpha-cholestan-3beta-ol + O2 -> 5alpha-cholestan-3-one + H2O2; Nocardia erythropolis, Pseudomonas sp., Streptomyces violascens, Brevibacterium sterolicum [Smith 1975, Lee 1989, Smith 1976]
- 5alpha-cholestan-3beta-ol + O2 -> 5alpha-cholestan-3-one + H2O2 (13.2% of activity with cholesterol); Brevibacterium sterolicum [Uwajima 1974]
- 5alpha-cholestan-3beta-ol + O2 -> 5alpha-cholestan-3-one + H2O2 (87% of activity); Nocardia erythropolis [Smith 1976]
- 5alpha-cholestan-3beta-ol + O2 -> 5alpha-cholestan-3-one + H2O2 (equally active as cholesterol); Streptomyces parvus, Streptomyces parvus 13647 J [Praveen 2011]
- 5alpha-cholestane + O2 -> ? (72% of the activity with cholesterol, enzyme CO1); Bacillus sp. (in: Bacteria) [Rhee 2002]
- 5alpha-cholestane + O2 -> ? (90% of the activity with cholesterol, enzyme CO2); Bacillus sp. (in: Bacteria) [Rhee 2002]
- 5alpha-cholestane-3beta-ol-7-one + O2 -> 5alpha-cholestane-3,7,dione (74% of the activity with cholesterol, enzyme CO1); Bacillus sp. (in: Bacteria) [Rhee 2002]
- 5alpha-cholestane-3beta-ol-7-one + O2 -> 5alpha-cholestane-3,7,dione (84% of the activity with cholesterol, enzyme CO2); Bacillus sp. (in: Bacteria) [Rhee 2002]
- 7-dehydrocholesterol + O2 -> cholest-4,7-dien-3-one + H2O2 (14% of the activity with cholesterol); gamma proteobacterium Y-134 [Isobe 2003a]
- 7-dehydrocholesterol + O2 -> cholest-4,7-dien-3-one + H2O2 (26% of the activity with cholesterol); gamma proteobacterium Y-134 [Isobe 2003b]
- 7-keto-cholesterol + O2 -> ?; Rhodococcus equi, uncultured Gammaproteobacteria bacterium, Brevibacterium sterolicum, uncultured Gammaproteobacteria bacterium Y-134 [Pollegioni 2009]

References:
[Smith 1977] Smith, A.G.; Brooks, C.J.W. The substrate specificity and stereochemistry, reversibility and inhibition of the 3-oxo steroid DELTA 4-DELTA 5-isomerase component of cholesterol oxidase (1977), Biochem. J., 167, 121-129.
[Cheetham 1982] Cheetham, P.S.J.; Dunnill, P.; Lilly, M.D. The characterization and interconversion of three forms of cholesterol oxidase extracted from Nocardia rhodochrous (1982), Biochem. J., 201, 515-521.
[Arima 1969] Arima, K.; Nagasawa, M.; Bae, M.; Tamura, G. Microbiol transformation of steroids. Part I. Decomposition of cholesterol by micro-organisms (1969), Agric. Biol. Chem., 33, 1636-1643.
[Smith 1974] Smith, A.G.; Brooks, C.J.W. Application of cholesterol oxidase in the analysis of steroids (1974), J. Chromatogr., 101, 373-378.
[Buckland 1974] Buckland, B.C.; Richmond, W.; Dunnill, P.; Lilly, M.D. The large scale isolation of intrcellular microbial enzymes: cholesterol oxidase from Nocardia (1974), Industrial Aspects of Biochemistry (Spencer, B. , ed. ) FEBS Amsterdam, 2, 65-79.
[Uwajima 1974] Uwajima, T.; Yagi, H.; Terado, O. Properties of crystalline 3beta-hydroxysteroid oxidase of Brevibacterium sterolicum (1974), Agric. Biol. Chem., 38, 1149-1156.
[Tomioka 1976] Tomioka, H.; Kagawa, M.; Nakamura, S. Some enzymatic properties of 3beta-hydroxysteroid oxidase produced by Streptomyces violascens (1976), J. Biochem., 79, 903-915.
[Petrova 1979] Petrova, L.Y.; Podsukhina, G.M.; Dikun, T.A.; Seleznava, A.A. Conditions for isolation of cholesterol oxidase from Actinomyces lavendulae mycelia (1979), Appl. Biochem. Microbiol., 15, 125-144.
[Shirokane 1977] Shirokane, J.; Nakamura, K.; Mizusawa, K. Purification and some properties of an extracellular 3-hydroxysteroid oxidase produced by Corynebacterium cholesterolicum (1977), J. Ferment. Technol., 55, 337-346.
[Smith 1975] Smith, A.G.; Brooks, C.J.W. Studies of the substrate specificity of cholesterol oxidase from Nocardia erythropolis in the oxidation of 3-hydroxy steroids (1975), Biochem. Soc. Trans., 3, 675-677.
[Fukuda 1973] Fukuda, H.; Kawakami, Y.; Nakamura, S. A method to screen anticholesterol substances produced by microbes and a new cholesterol oxidase produced by Streptomyces violascens (1973), Chem. Pharm. Bull., 21, 2057-2060.
[Abe 1983] Abe, T.; Nihira, T.; Tanaka, A.; Fukui, S. Influence of long-chain primary alcohols on cholesterol oxidase from Schizophyllum commune (1983), Biochim. Biophys. Acta, 749, 69-76.
[Yoshimoto 1987] Yoshimoto, T.; Ritani, A.; Ohwada, K.; Takahashi, K.; Kodera, Y.; Matsushima, A.; Saito, Y.; Inada, Y. Polyethylene glycol derivative-modified cholesterol oxidase soluble and active in benzene (1987), Biochem. Biophys. Res. Commun., 148, 876-882.
[Uwajima 1978] Uwajima, T.; Terada, O. On the kinetics of cholesterol oxidase from Brevibacterium sterolicum in the presence of detergents (1978), Agric. Biol. Chem., 42, 1453-1454.
[Fukuyama 1979] Fukuyama, M.; Miyake, Y. Purification and some properties of cholesterol oxidase from Schizophyllum commune with covalently bound flavin (1979), J. Biochem., 85, 1183-1193.
[Liu 1988] Liu, W.H.; Meng, M.H.; Chen, K.S. Purification and some properties of cholesterol oxidases produced by an inducible and a constitutive mutant of Arthrobacter simplex (1988), Agric. Biol. Chem., 52, 413-418.
[Lee 1989] Lee, S.; Rhee, H.; Tae, W.; Shin, J.; Park, B. Purification and characterization of cholesterol oxidase from Pseudomonas sp. and taxonomic study of the strain (1989), Appl. Microbiol. Biotechnol., 31, 542-546.
[Cheillan 1989] Cheillan, F.; Lafont, H.; Termine, E.; Fernandez, F.; Sauve, P.; Lesgards, G. Molecular characteristics of the cholesterol oxidase and factors influencing its activity (1989), Biochim. Biophys. Acta, 999, 233-238.
[Bru 1989] Bru, R.; Sanchez-Ferrer, A.; Garcia-Carmona, F. Characterization of cholesterol oxidase activity in AOT-isooctane reverse micelles and its dependence on micelle size (1989), Biotechnol. Lett., 11, 237-242.
[Johnson 1991] Johnson, T.L.; Somkuti, G.A. Isolation of cholesterol oxidases from Rhodococcus equi ATCC 33706 (1991), Biotechnol. Appl. Biochem., 13, 196-204.
[Uwajima 1973] Uwajima, T.; Yagi, H.; Nakamura, S.; Terada, O. Isolation and crystallization of extracellular 3beta-hydroxysteroid oxidase of Brevibacterium sterolicum nov. Sp. (1973), Agric. Biol. Chem., 37, 2345-2350.
[Brooks 1975] Brooks, C.J.W.; Smith, A.G. Cholesterol oxidase. Further studies of substrate specificity in relation to the analytical characterisation of steroids (1975), J. Chromatogr., 112, 499-511.
[Smith 1976] Smith, A.G.; Brooks, C.J.W. Cholesterol oxidases: properties and applications (1976), J. Steroid Biochem., 7, 705-713.
[Stadman 1953] Stadman, T.C.; Cherkes, A.; Anfinsen, C.B. Studies on the microbiological degradation of cholesterol (1953), J. Biol. Chem., 206, 511-523.
[Li 1993] Li, J.; Vrielink, A.; Brick, P.; Blow, D.M. Crystal structure of cholesterol oxidase complexed with a steroid substrate: implications for flavin adenine dinucleotide dependent alcohol oxidases (1993), Biochemistry, 32, 11507-11515.
[Croteau 1996] Croteau, N.; Vrielink, A. Crystallization and preliminary x-ray analysis of cholesterol oxidase from Brevibacterium sterolicum containing covalently bound FAD (1996), J. Struct. Biol., 116, 317-319.
[Nishiya 1997] Nishiya, Y.; Harada, N.; Teshima, S-i.; Yamahita, M.; Fuji, I.; Hirayama, N.; Murooka, Y. Improvement of thermal stability of Streptomyces cholesterol oxidase by random mutagenesis and a structural interpretation (1997), Protein Eng., 10, 231-235.
[Gadda 1997] Gadda, G.; Wels, G.; Pollegioni, L.; Zucchelli, S.; Amrosius, D.; Pilone, M.S.; Ghisla, S. Characterization of cholesterol oxidase from Streptomyces hygroscopicus and Brevibacterium sterolicum (1997), Eur. J. Biochem., 250, 369-376.
[Sojo 1997] Sojo, M.; Bru, R.; Lopez-Molina, D.; Garcia-Carmona, F.; Arguelles, J.C. Cell-linked and extracellular cholesterol oxidase activities from Rhodococcus erythropolis. Isolation and physiological characterization (1997), Appl. Microbiol. Biotechnol., 47, 583-589.
[Kimberley Yue 1999] Kimberley Yue, Q.; Kass, I.J.; Sampson, N.S.; Vrielink, A. Crystal structure determination of cholesterol oxidase from Streptomyces and structural characterization of key active site mutants (1999), Biochemistry, 38, 4277-4286.
[Pollegioni 1999a] Pollegioni, L.; Gadda, G.; Ambrosius, D.; Ghisla, S.; Pilone, M.S. Cholesterol oxidase from Streptomyces hycroscopicus and Brevibacterium sterolicum: effect of surfactants and organic solvents on activity (1999), Biotechnol. Appl. Biochem., 30, 27-33.
[Pollegioni 1999b] Pollegioni, L.; Wels, G.; Pilone, M.S.; Ghisla, S. Kinetic mechanisms of cholesterol oxidase from Streptomyces hygroscopicus and Brevibacterium sterolicum (1999), Eur. J. Biochem., 264, 140-151.
[MacLachlan 2000] MacLachlan, J.; Wotherspoon, A.T.L.; Ansell, R.O.; Brooks, C.J.W. Cholesterol oxidase: sources, physical properties and analytical applications (2000), J. Steroid Biochem. Mol. Biol., 72, 169-195.
[Motteront 2001] Motteront, L.; Pilonet, M.S.; Molla, G.; Ghisla, S.; Pollegioni, L. Cholesterol oxidase from Brevibacterium sterolicum (2001), J. Biol. Chem., 276, 18024-18030.
[Doukyu 2001] Doukyu, N.; Aono, R. Cloning, sequence analysis and expression of a gene encoding an organic solvent- and detergent-tolerant cholesterol oxidase of Burkholderia cepacia strain ST-200 (2001), Appl. Microbiol. Biotechnol., 57, 146-152.
[Ghoshroy 1997] Ghoshroy, K.B.; Zhu, W.; Sampson, N.S. Investigation of membrane disruption in the reaction catalyzed by cholesterol oxidase (1997), Biochemistry, 36, 6133-6140.
[Doukyu 1998] Doukyu, N.; Aono, R. Purification of extracellular cholesterol oxidase with high activity in the presence of organic solvents from Pseudomonas sp. strain ST-200 (1998), Appl. Environ. Microbiol., 64, 1929-1932.
[Kerenyi 1975] Kerenyi, G.; Szentirmai, A.; Natonek, M. Properties of delta5-3beta-hydroxysteroid oxidoreductase isolated from Streptomyces griseocarneus (1975), Acta Microbiol. Acad. Sci. Hung., 22, 487-496.
[Rhee 2002] Rhee, C.H.; Kim, K.P.; Park, H.D. Two novel extracellular cholesterol oxidases of Bacillus sp. isolated from fermented flatfish (2002), Biotechnol. Lett., 24, 1385-1389.
[Isobe 2003a] Isobe, K.; Shoji, K.; Nakanishi, Y.; Yokoe, M.; Wakao, N. Purification and some properties of cholesterol oxidase stable in detergents from gamma-Proteobacterium Y-134 (2003), J. Biosci. Bioeng., 95, 257-263.
[Isobe 2003b] Isobe, K.; Mori, N.; Wakao, N. The second cholesterol oxidase produced by gamma-Proteobacterium Y-134 (2003), J. Biosci. Bioeng., 96, 257-261.
[Doukyu 2008] Doukyu, N.; Shibata, K.; Ogino, H.; Sagermann, M. Purification and characterization of Chromobacterium sp. DS-1 cholesterol oxidase with thermal, organic solvent, and detergent tolerance (2008), Appl. Microbiol. Biotechnol., 80, 59-70.
[Nesbitt 2007] Nesbitt, N.M.; Sampson, N.S. Antifungal tradecraft by cholesterol oxidase (2007), Chem. Biol., 14, 238-241.
[Mendes 2007] Mendes, M.V.; Recio, E.; Anton, N.; Guerra, S.M.; Santos-Aberturas, J.; Martin, J.F.; Aparicio, J.F. Cholesterol oxidases act as signaling proteins for the biosynthesis of the polyene macrolide pimaricin (2007), Chem. Biol., 14, 279-290.
[Brzostek 2007] Brzostek, A.; Dziadek, B.; Rumijowska-Galewicz, A.; Pawelczyk, J.; Dziadek, J. Cholesterol oxidase is required for virulence of Mycobacterium tuberculosis (2007), FEMS Microbiol. Lett., 275, 106-112.
[Aparicio 2008] Aparicio, J.F.; Martin, J.F. Microbial cholesterol oxidases: bioconversion enzymes or signal proteins? (2008), Mol. Biosyst., 4, 804-809.
[Pollegioni 2009] Pollegioni, L.; Piubelli, L.; Molla, G. Cholesterol oxidase: biotechnological applications (2009), FEBS J., 276, 6857-6870.
[Doukyu 2009] Doukyu, N. Characteristics and biotechnological applications of microbial cholesterol oxidases (2009), Appl. Microbiol. Biotechnol., 83, 825-837.
[Fernandez de Las Heras 2011] Fernandez de Las Heras, L.; Mascaraque, V.; Garcia Fernandez, E.; Navarro-Llorens, J.M.; Perera, J.; Drzyzga, O. ChoG is the main inducible extracellular cholesterol oxidase of Rhodococcus sp. strain CECT3014 (2011), Microbiol. Res., 166, 403-418.
[Ghasemian 2009] Ghasemian, A.; Yazdi, M.; Sepehrizadeh, Z.; Yazdi, Z.; Zarrini, G. Overexpression, one-step purification, and characterization of a type II cholesterol oxidase from a local isolate Rhodococcus sp. PTCC 1633 (2009), World J. Microbiol. Biotechnol., 25, 773-779.
[Xin 2011] Xin, Y.; Yang, H.; Xia, X.; Zhang, L.; Zhang, Y.; Tong, Y.; Chen, Y.; Wang, W. Expression and comparison of recombinant cholesterol oxidases (COD) in Escherichia coli with native cholesterol oxidase expressed in Brevibacterium sp (2011), Afr. J. Biotechnol., 10, 14968-14976.
[Praveen 2011] Praveen, V.; Srivastava, A.; Tripathi, C.K. Purification and characterization of the enzyme cholesterol oxidase from a new isolate of Streptomyces sp. (2011), Appl. Biochem. Biotechnol., 165, 1414-1426.
[Kojima 2013] Kojima, K.; Kobayashi, T.; Tsugawa, W.; Ferri, S.; Sode, K. Mutational analysis of the oxygen-binding site of cholesterol oxidase and its impact on dye-mediated dehydrogenase activity (2013), J. Mol. Catal. B, 88, 41-46.
[Yao 2013] Yao, K.; Wang, F.; Zhang, H.; Wei, D. Identification and engineering of cholesterol oxidases involved in the initial step of sterols catabolism in Mycobacterium neoaurum (2013), Metab. Eng., 15, 75-87.
[Lin 2010] Lin, Y.; Fu, J.; Song, X. Purification and characterization of an extracellular cholesterol oxidase from a Bordetella species (2010), Process Biochem., 45, 1563-1569.
[Niwas 2013] Niwas, R.; Singh, V.; Singh, R.; Tripathi, D.; Tripathi, C.K. Production, purification and characterization of cholesterol oxidase from a newly isolated Streptomyces sp. (2013), World J. Microbiol. Biotechnol., 29, 2077-2085.
[Golden 2014] Golden, E.; Karton, A.; Vrielink, A. High-resolution structures of cholesterol oxidase in the reduced state provide insights into redox stabilization (2014), Acta Crystallogr. Sect. D, 70, 3155-3166 .
[Kumari 2016] Kumari, L.; Kanwar, S.S. Purification and characterization of an extracellular cholesterol oxidase of Bacillus subtilis isolated from Tiger excreta (2016), Appl. Biochem. Biotechnol., 178, 353-367 .
[Reiss 2014] Reiss, R.; Faccio, G.; Thoeny-Meyer, L.; Richter, M. Cloning, expression and biochemical characterization of the cholesterol oxidase CgChoA from Chryseobacterium gleum (2014), BMC Biotechnol., 14, 46 .
[Liu 2014] Liu, J.; Xian, G.; Li, M.; Zhang, Y.; Yang, M.; Yu, Y.; Lv, H.; Xuan, S.; Lin, Y.; Gao, L. Cholesterol oxidase from Bordetella species promotes irreversible cell apoptosis in lung adenocarcinoma by cholesterol oxidation (2014), Cell Death Dis., 5, e1372 .
[Kaur 2015] Kaur, S.; Kaur, H.; Prasad, B.; Prasher, M. Production and optimization of cholesterol oxidase from Rhodococcus species (2015), Int. J. Pharm. Pharm. Sci., 7, 265-268 .
[Niwas 2014] Niwas, R.; Singh, V.; Singh, R.; Pant, G.; Mitra, K.; Tripathi, C.K. Cholesterol oxidase production from entrapped cells of Streptomyces sp. (2014), J. Basic Microbiol., 54, 1233-1239 .
[Doukyu 2015] Doukyu, N.; Nihei, S. Cholesterol oxidase with high catalytic activity from Pseudomonas aeruginosa Screening, molecular genetic analysis, expression and characterization (2015), J. Biosci. Bioeng., 120, 24-30 .
[Shao 2015] Shao, M.; Rao, Z.; Zhang, X.; Xu, M.; Yang, T.; Li, H.; Xu, Z.; Yang, S. Bioconversion of cholesterol to 4-cholesten-3-one by recombinant Bacillus subtilis expressing choM gene encoding cholesterol oxidase from Mycobacterium neoaurum JC-12 (2015), J. Chem. Technol. Biotechnol., 90, 1811-1820 .
[Pathak 2015] Pathak, L.; Singh, V.; Niwas, R.; Osama, K.; Khan, S.; Haque, S.; Tripathi, C.K.; Mishra, B.N. Artificial intelligence versus statistical modeling and optimization of cholesterol oxidase production by using Streptomyces sp. (2015), PLoS ONE, 10, e0137268 .
[Klink 2013] Klink, M.; Brzezinska, M.; Szulc, I.; Brzostek, A.; Kielbik, M.; Sulowska, Z.; Dziadek, J. Cholesterol oxidase is indispensable in the pathogenesis of Mycobacterium tuberculosis (2013), PLoS ONE, 8, e73333 .
[Kasabe 2015] Kasabe, P.J.; Mali, G.T.; Dandge, P.B. Assessment of alkaline cholesterol oxidase purified from Rhodococcus sp. PKPD-CL for its halo tolerance, detergent and organic solvent stability (2015), Protein Expr. Purif., 116, 30-41 .
[Fazaeli 2018] Fazaeli, A.; Golestani, A.; Lakzaei, M.; Rasi Varaei, S.S.; Aminian, M. Expression optimization of recombinant cholesterol oxidase in Escherichia coli and its purification and characterization (2018), AMB Express, 8, 183 .
[Parra 2007b] Parra, A.; Casero, E.; Pariente, F.; Vazquez, L.; Lorenzo, E. Cholesterol oxidase modified gold electrodes as bioanalytical devices (2007), Sens. Actuators B Chem., B124, 30-37 .